Role and mechanism of butyrate in the prevention and treatment of diabetic kidney disease
The role and mechanism of butyrate in the prevention and treatment of diabetic kidney disease. Xi Cheng, et al. Front Microbiol. 2022;13:961536. PMC9396028, F2

Overview of the molecular mechanism of butyrate in the prevention and treatment of DKD. The pathological process of DKD involves persistent HG-induced oxidative stress, immune system disorders, and inflammation (red arrows). Endogenous or exogenous butyrate (green arrows) inhibits the activity of HDAC, opens the structure of chromatin, and facilitates the expression of the Nrf2 gene, which may enter the nucleus and upregulate the downstream targets HO1 and NQO1 and then inhibits oxidative stress and inflammation in DKD. Meanwhile, GPR43 and GPR109A are important receptors of butyrate for renal protection, and the interaction between β-arrestin-2 and I-κBα is induced by butyrate via GPR43, suggesting that butyrate-mediated GPR43-β-arrestin-2 signaling may be a novel and promising target for DKD (green arrows). Moreover, it has been found that butyrate reverses HG-induced the downregulation of miR-7a-5p and inhibits the expression of P311, followed by the inhabitation of the kidney fibrosis of DKD (green arrows) and activated autophagy via the AMPK/mTOR pathway to delay the DKD progression. Notably, butyl-CoA, a metabolite of butyrate, is the substrate of histone butyrylation modification, irrespective of whether butyrate or sodium butyrate improves DKD renal injury through histone butyrylation pathway or the cross-talk of the histone post-translational modifications has not been reported. Nrf2, Nuclear factor erythroid 2-related factor 2; HO1, heme oxygenase 1; NQO1, NAD(P)H dehydrogenase quinone 1; HDAC, histone deacetylase; HAT, histone acetyltransferase; UTR, untranslated region; NF-κB, nuclear factor kappa B; Kbu, histone lysine butyrylation; Kac, histone lysine acetylation; ACSS2, acetyl-CoA synthetase 2; p300, a histone acetylation transferase that mediates butyrylation; P311, an RNA-binding protein, which could stimulate fibrosis; AMPK, AMP-activated protein kinase; mTOR, mammalian target of rapamycin.

Automatic matches of the figure's words to Homo sapiens gene names (unchecked): NFKBIA, ACSS2, HCAR2, EP300, PRKAA1, PRKAA2, PRKAB1, PRKAB2, PRKAG1, PRKAG2, PRKAG3, HDAC9, HDAC1, HDAC2, HDAC3, HDAC8, HDAC4, HDAC5, HDAC7, HDAC6, HDAC10, SIRT1, SIRT2, SIRT3, SIRT4, SIRT5, SIRT6, SIRT7, HDAC11, NFKB1, NREP, TMPRSS11D, FFAR3, FFAR2, GABPA, NFE2L2, MTOR
